Phenylalanine metabolism in Acinetobacter baumannii AYE
Subsystem of iCN718, a genome-scale metabolic model of Acinetobacter baumannii AYE. It holds 11 reactions and 29 genes.

reaction | equation | compartment | EC | gene rule | PMID
Phenylalanine transaminase | 2-Oxoglutarate + L-Phenylalanine <=> L-Glutamate + Phenylpyruvate | cytosol | 2.6.1.57, 2.6.1.5, 2.6.1.9, 2.6.1.1 | ABAYE_RS05270 or ABAYE_RS15590 or ABAYE_RS18830 | -
Phenylpyruvate:oxygen oxidoreductase (hydroxylating,decarboxylating) | O2 + Phenylpyruvate => 2-Hydroxyphenylacetate + CO2 | cytosol | 1.13.11.27 | ABAYE_RS00875 | -
FLAVO3 | 2-Hydroxyphenylacetate <=> 3-4-Dihydroxyphenylacetate | cytosol | - | ABAYE_RS01180 or ABAYE_RS02690 or ABAYE_RS13050 or ABAYE_RS13085 | -
N-Benzoylglycine amidohydrolase | N-Benzoylglycine + H2O <=> Benzoate + Glycine | cytosol | 3.5.1.32 | ABAYE_RS15375 | -
GCN5 | Coenzyme A + Phenylacetylglycine <=> Glycine + Phenylacetyl-CoA | cytosol | - | ABAYE_RS03025 or ABAYE_RS03670 or ABAYE_RS07930 or ABAYE_RS08700 or ABAYE_RS08895 or ABAYE_RS09345 or ABAYE_RS10950 or ABAYE_RS11935 or ABAYE_RS12375 or ABAYE_RS12475 or ABAYE3572 or ABAYE_RS19960 or ABAYE_RS18345 or ABAYE_RS18885 | -
Phenylacetate-CoA ligase | ATP C10H12N5O13P3 + Coenzyme A + Phenylacetic acid <=> AMP C10H12N5O7P + Phenylacetyl-CoA + Diphosphate | cytosol | 6.2.1.30 | ABAYE_RS11930 | -
AOP | L-Phenylalanine <=> 2 Phenylacetamide C8H9NO | cytosol | - | ABAYE_RS03640 | -
Amidase | H2O + 2 Phenylacetamide C8H9NO <=> Ammonium + Phenylacetic acid | cytosol | 3.5.1.11, 3.5.1.4 | ABAYE_RS08820 or ABAYE_RS12205 | -
Aldehyde dehydrogenase (phenylacetaldehyde, NAD) | H2O + Nicotinamide adenine dinucleotide + Phenylacetaldehyde <=> 2 H+ + Nicotinamide adenine dinucleotide - reduced + Phenylacetic acid | cytosol | 1.2.1.5, 1.2.1.39 | ABAYE_RS08880 | -
D Amino acid dehydrogenase  phe D | Flavin adenine dinucleotide oxidized + H2O + D-phenylalanine => Flavin adenine dinucleotide reduced + Ammonium + Phenylpyruvate | cytosol | - | - | -
CAOPTT | O2 + Phenethylamine <=> Hydrogen peroxide + Ammonium + Phenylacetaldehyde | cytosol | - | tynA [ABAYE_RS08870] | -